RFA2 (SGD:S000005256)
GO-CAM causal activity model. Organism: Saccharomyces cerevisiae S288C.

Annotated activities:
- RFA2 has double-stranded DNA binding [direct assay: PMID 7761422]
- RFA2 acts in establishment of protein localization (happens during mitotic S phase; ends in chromosome, telomeric region; primary input EST1) [mutant phenotype: PMID 14702040]
- RFA2 acts in nucleotide-excision repair [direct assay, mutant phenotype: PMID 8910442]
- RFA2 acts in telomere maintenance via recombination [physical interaction: PMID 2554144]
- RFA2 acts in DNA replication [direct assay, mutant phenotype: PMID 2554144, PMID 9093844]
- RFA2 acts in DNA topological change [direct assay: PMID 22885009]
- RFA2 acts in telomere maintenance via telomere lengthening [mutant phenotype: PMID 22354040]
- RFA2 acts in double-strand break repair via homologous recombination [genetic interaction: PMID 9679065]
- RFA2 acts in mitotic recombination [physical interaction: PMID 2554144]
- RFA2 acts in telomere maintenance via telomerase [mutant phenotype: PMID 14702040]
- RFA2 acts in protein ubiquitination [physical interaction: PMID 18342608]
- RFA2 acts in reciprocal meiotic recombination [physical interaction: PMID 2554144]
- RFA2 acts in DNA repair [mutant phenotype: PMID 9093844]
- RFA2 acts in heteroduplex formation [direct assay: PMID 12226081]
- RFA2 has sequence-specific DNA binding [direct assay: PMID 7761422]
- RFA2 has single-stranded DNA binding [direct assay: PMID 8804316]
Other statements:
- RFA2 (located in chromosome, telomeric region) [mutant phenotype: PMID 14702040]
- RFA2 (located in condensed nuclear chromosome) [direct assay: PMID 9679065]
- RFA2 (part of DNA replication factor A complex) [direct assay: PMID 2554144]